Reactions and enzymes of one metabolic pathway
- aspartate transaminase (EC 2.6.1.1) [Homo sapiens GOT1L1, GOT1, GOT2; Mus musculus Got1l1, Got1, Got2; Saccharomyces cerevisiae S288C AAT2, AAT1; Escherichia coli K-12 aspC; Arabidopsis thaliana ASP1, ASP2, ASP3, ASP4, ASP5, PAT; Bacillus subtilis subsp. subtilis str. 168 aspB, yhdR]; alanine transaminase (EC 2.6.1.2) [Homo sapiens GPT, GPT2; Mus musculus Gpt, Gpt2; Saccharomyces cerevisiae S288C ALT1; Escherichia coli K-12 alaA, alaC; Arabidopsis thaliana ALAAT1, ALAAT2, GGAT1, GGAT2]; diiodotyrosine transaminase (EC 2.6.1.24); tryptophan transaminase (EC 2.6.1.27) [Arabidopsis thaliana ISS1, TAA1, TAR1, TAR2]; 2-aminoadipate transaminase (EC 2.6.1.39) [Homo sapiens AADAT; Mus musculus Aadat; Saccharomyces cerevisiae S288C ARO8]; branched-chain-amino-acid transaminase (EC 2.6.1.42) [Homo sapiens BCAT1, BCAT2; Mus musculus Bcat1, Bcat2; Saccharomyces cerevisiae S288C BAT1, BAT2; Escherichia coli K-12 ilvE; Arabidopsis thaliana BCAT1, BCAT2, BCAT3, BCAT5, BCAT6; Bacillus subtilis subsp. subtilis str. 168 ilvE, ilvK]; dihydroxyphenylalanine transaminase (EC 2.6.1.49); tyrosine transaminase (EC 2.6.1.5) [Homo sapiens TAT; Mus musculus Tat; Arabidopsis thaliana ISS1, TAT]; aromatic-amino-acid transaminase (EC 2.6.1.57) [Saccharomyces cerevisiae S288C ARO8, ARO9; Escherichia coli K-12 tyrB]; kynurenine-oxoglutarate transaminase (EC 2.6.1.7) [Homo sapiens AADAT, GOT2, KYAT1, KYAT3; Mus musculus Aadat, Got2, Kyat1, Kyat3; Saccharomyces cerevisiae S288C ARO9, BNA3]; glutamate-prephenate aminotransferase (EC 2.6.1.79) [Arabidopsis thaliana PAT]; histidinol-phosphate transaminase (EC 2.6.1.9) [Saccharomyces cerevisiae S288C HIS5; Escherichia coli K-12 hisC; Arabidopsis thaliana HISN6A, HISN6B; Bacillus subtilis subsp. subtilis str. 168 hisC]: L-tyrosine + 2-oxoglutarate = 4-hydroxyphenylpyruvate + L-glutamate
   note: natural substrates
   ids: KEGG R00734; MetaCyc TYROSINE-AMINOTRANSFERASE-RXN; SABIO-RK 1097; BRENDA BR47696
- phenylacetate decarboxylase (EC 4.1.1.119); 4-hydroxyphenylacetate decarboxylase (EC 4.1.1.83): (4-hydroxyphenyl)acetate + H+ = 4-methylphenol + CO2
   note: natural substrates
   ids: KEGG R07312; MetaCyc 4.1.1.83-RXN; SABIO-RK 8613; BRENDA BR48715
- 4-hydroxyphenylpyruvate oxidase (EC 1.2.3.13): 2 4-hydroxyphenylpyruvate + O2 = 2 4-hydroxyphenylacetate + 2 CO2
   note: natural substrates
   ids: KEGG R00042; MetaCyc 1.2.3.13-RXN; BRENDA BR29429
Gene names in square brackets are Swiss-Prot proteins with that EC number.

Pathway: L-tyrosine degradation IV (to 4-methylphenol) (MetaCyc pathway; reactions matched in BKMS-react)